Pathway: tetrahydrofolate biosynthesis
Organism: Mycobacterium tuberculosis (strain CDC 1551 / Oshkosh)

Class: Cofactor biosynthesis

Sub-pathway: 2-amino-4-hydroxy-6-hydroxymethyl-7,8-dihydropteridine diphosphate from 7,8-dihydroneopterin triphosphate
Step 3 of 4: Dihydroneopterin aldolase, gene folB (MT3712.1), UniProt P9WNC4, EC 4.1.2.25, 5.1.99.8, 1.13.11.81
  7,8-dihydroneopterin = 6-hydroxymethyl-7,8-dihydropterin + glycolaldehyde [RHEA:10540]
  7,8-dihydroneopterin = 7,8-dihydromonapterin [RHEA:45328]
  7,8-dihydroneopterin + O2 = 7,8-dihydroxanthopterin + glycolaldehyde + formate + H(+) [RHEA:45332]
  Function: Catalyzes the conversion of 7,8-dihydroneopterin to 6-hydroxymethyl-7,8-dihydropterin, 7,8-dihydromonapterin and 7,8-dihydroxanthopterin, respectively, in equal quantities. After longer incubation times the only product is 6-hydroxymethyl-7,8-dihydropterin.
Step 4 of 4: 2-amino-4-hydroxy-6-hydroxymethyldihydropteridine pyrophosphokinase, gene folK (MT3711), UniProt P9WNC6, EC 2.7.6.3
  6-hydroxymethyl-7,8-dihydropterin + ATP = (7,8-dihydropterin-6-yl)methyl diphosphate + AMP + H(+) [RHEA:11412]
  Function: Catalyzes the transfer of pyrophosphate from adenosine triphosphate (ATP) to 6-hydroxymethyl-7,8-dihydropterin, an enzymatic step in folate biosynthesis pathway.
  Evidence for the pathway: by similarity

Sub-pathway: 7,8-dihydrofolate from 2-amino-4-hydroxy-6-hydroxymethyl-7,8-dihydropteridine diphosphate and 4-aminobenzoate
Step 1 of 2: Dihydropteroate synthase, gene folP1 (MT3712), UniProt P9WND0, EC 2.5.1.15
  (7,8-dihydropterin-6-yl)methyl diphosphate + 4-aminobenzoate = 7,8-dihydropteroate + diphosphate [RHEA:19949]
  4-aminosalicylate + (7,8-dihydropterin-6-yl)methyl diphosphate = 2-hydroxy-7,8-dihydropteroate + diphosphate [RHEA:53732]
  Cofactors: Mg(2+)
  Function: Catalyzes the condensation of para-aminobenzoate (pABA) with 6-hydroxymethyl-7,8-dihydropterin diphosphate (DHPt-PP) to form 7,8-dihydropteroate (H2Pte), the immediate precursor of folate derivatives.
  Function: Is involved in the bioactivation of the antituberculous drug para-aminosalicylic acid (PAS). PAS is a close structural analog of pABA and acts as an alternative substrate for DHPS, leading to hydroxy-dihydropteroate (H2PtePAS). Metabolomic studies show that PAS, despite its in vitro activity as a competitive inhibitor of DHPS, does not inhibit growth of M.tuberculosis by inhibiting DHPS. PAS exerts its antimycobacterial activity through its effects on M.tuberculosis folate metabolism downstream of DHPS. PAS poisons folate-dependent pathways not only by serving as a replacement substrate for DHPS but also by the products of that reaction serving as replacement substrates and/or inhibitors of subsequent enzymes.

Sub-pathway: 5,6,7,8-tetrahydrofolate from 7,8-dihydrofolate
Step 1 of 1: Dihydrofolate reductase, gene folA (MT2833), UniProt P9WNX0, EC 1.5.1.3
  (6S)-5,6,7,8-tetrahydrofolate + NADP(+) = 7,8-dihydrofolate + NADPH + H(+) [RHEA:15009]
